superpathway of phosphatidylcholine biosynthesis (MetaCyc pathway)

13 reactions in ModelSEED biochemistry, ordered through shared intermediates.

1. S-Adenosyl-L-methionine + Phosphoethanolamine <=> S-Adenosyl-homocysteine + H+ + N-Methylethanolamine phosphate
  S-Adenosyl-L-methionine:ethanolamine-phosphate N-methyltransferase, rxn01478; EC 2.1.1.103
2. CTP + H+ + N-Methylethanolamine phosphate <=> PPi + CDP-N-methylethanolamine
  CTP:N-methylethanolamine-phosphate cytidylyltransferase, rxn02421; EC 2.7.7.57; dG'0 -3.0 +/- 0.5 kcal/mol (eQuilibrator)
3. CDP-N-methylethanolamine + 1,2-Diacyl-sn-glycerol <=> CMP + H+ + CPD-405
  RXN4FS-1.c, rxn26756; EC 2.7.8.-
4. S-Adenosyl-L-methionine + CPD-405 <=> S-Adenosyl-homocysteine + H+ + CPD-160
  phospholipid methyltransferase, rxn17432; EC 2.1.1.71
5. S-Adenosyl-L-methionine + CPD-160 <=> S-Adenosyl-homocysteine + H+ + Lecithin
  phosphatidyl-N-dimethylethanolamine N-methyltransferase, rxn26762; EC 2.1.1.71
6. ADP + H+ => ATP + Choline
  unnamed reaction, rxn48239; EC 2.7.1.32
7. ATP + Choline <=> ADP + H+ + Phosphocholine
  ATP:choline phosphotransferase, rxn00751; EC 2.7.1.32; dG'0 -4.2 +/- 0.1 kcal/mol (eQuilibrator)
8. CTP + H+ + Phosphocholine <=> PPi + CDPcholine
  CTP:choline-phosphate cytidylyltransferase, rxn01380; EC 2.7.7.15; dG'0 1.0 +/- 0.0 kcal/mol (openTECR)
9. CDPcholine + 1,2-dipalmitoylglycerol <=> CMP + H+ + 1,2-dihexadecanoyl-sn-glycero-3-phosphocholine
  phosphocholine diacylglyceroltransferase, rxn37255; EC 2.7.8.2
10. S-Adenosyl-L-methionine + N-Methylethanolamine phosphate <=> S-Adenosyl-homocysteine + H+ + Phosphodimethylethanolamine
  S-Adenosyl-L-methionine:methylethanolamine phosphate N-methyltransferase, rxn04681; EC 2.1.1.103
11. CTP + H+ + Phosphodimethylethanolamine <=> PPi + CDP-N-dimethylethanolamine
  RXN4FS-3.c, rxn26772; EC 2.7.7.-; dG'0 -3.0 +/- 0.5 kcal/mol (eQuilibrator)
12. 1,2-Diacyl-sn-glycerol + CDP-N-dimethylethanolamine <=> CMP + H+ + CPD-160
  RXN4FS-4.c, rxn26773; EC 2.7.8.-
13. S-Adenosyl-homocysteine + H+ + Phosphocholine => S-Adenosyl-L-methionine + Phosphodimethylethanolamine
  S-Adenosyl-L-methionine:phosphodimethylethanolamine N-methyltransferase, rxn04682; EC 2.1.1.103

Classes: Phosphatidylcholine Biosynthesis; Phospholipid Biosynthesis; Fatty Acid and Lipid Biosynthesis

Contained in: superpathway of phospholipid biosynthesis II (plants)

Contains: diacylglycerol biosynthesis (PUFA enrichment in oilseed); phosphatidylcholine biosynthesis I; phosphatidylcholine biosynthesis II; phosphatidylcholine biosynthesis III; phosphatidylcholine biosynthesis IV